An enzyme

The enzyme described above: Transferred to 1.14.21.1
EC 1.1.3.32
Class: Oxidoreductases > Acting on the CH-OH group of donors > With oxygen as acceptor

[Comment]
  Transferred entry: (S)-stylopine synthase. Now EC 1.14.21.1, (S)-stylopine synthase

[History]
  EC 1.1.3.32 created 1999, deleted 2002
